Hypoxanthine
organism not stated, Comparative Toxicogenomics Database, MeSH D019271

Interactions in context:
- CAT protein inhibits the reaction [[XDH protein co-treated with Hypoxanthine] results in increased abundance of Carbon Monoxide] (PMID 16446494)
- [Hypoxanthine co-treated with HTT protein] results in increased abundance of Superoxides (PMID 7491977)
- PNP protein results in increased chemical synthesis of Hypoxanthine (PMID 12730608)
- 1,2-Dihydroxybenzene-3,5-Disulfonic Acid Disodium Salt inhibits the reaction [[Hypoxanthine co-treated with XDH protein] results in increased reduction of Nitroblue Tetrazolium] (PMID 9630350)
- 2-phenyl-4,4,5,5-tetramethylimidazoline-1-oxyl-3-oxide analog inhibits the reaction [[Hypoxanthine co-treated with XDH protein] results in increased reduction of Nitroblue Tetrazolium] (PMID 9630350)
- Acetaldehyde inhibits the reaction [XDH protein results in increased oxidation of Hypoxanthine] (PMID 9091892)
- [Allopurinol results in decreased activity of XDH protein] which results in increased abundance of Hypoxanthine (PMID 9042306)
- [Hypoxanthine co-treated with XDH protein] results in increased reduction of Furazolidone (PMID 19017535)
- [Hypoxanthine co-treated with XDH protein] results in increased reduction of Nifurtimox (PMID 19017535)
- [Hypoxanthine co-treated with XDH protein] results in increased reduction of Nitroblue Tetrazolium (PMID 9630350)
- [Hypoxanthine co-treated with XDH protein] results in increased reduction of Nitrofurantoin (PMID 19017535)
- [Hypoxanthine co-treated with XDH protein] results in increased reduction of Nitrofurazone (PMID 19017535)
- manganese(III)-tetrakis(4-benzoic acid)porphyrin inhibits the reaction [[Hypoxanthine co-treated with XDH protein] results in increased reduction of Nitroblue Tetrazolium] (PMID 9630350)
- Mn(III) 5,10,15,20-tetrakis(N-methylpyridinium-2-yl)porphyrin inhibits the reaction [[Hypoxanthine co-treated with XDH protein] results in increased reduction of Nitroblue Tetrazolium] (PMID 9630350)
- tempol inhibits the reaction [[Hypoxanthine co-treated with XDH protein] results in increased reduction of Nitroblue Tetrazolium] (PMID 9630350)
- [XDH protein co-treated with Hypoxanthine] results in increased abundance of Carbon Monoxide (PMID 16446494)
- XDH protein results in increased oxidation of Hypoxanthine (PMID 9091892)
- [XDH protein results in increased oxidation of Hypoxanthine] which results in increased chemical synthesis of Xanthine (PMID 9091892)

Effects on cell and tissue processes:
- CAT protein inhibits the reaction [[[Hypoxanthine co-treated with XDH protein] results in increased secretion of Reactive Oxygen Species] which results in increased apoptotic process], in CD4-Positive T-Lymphocytes, Cell Line (PMID 9184692)
